Relations of Homo sapiens PRP4K in HumanCyc, through Pathway Commons
These relations were computed from reaction records, so a cited paper may support only one of the underlying steps.

PRP4K catalyses a step that follows the step catalysed by OGA [PMID 11788610].